Complex: Collagen type I trimer
Organism: Sus scrofa
Complex Portal accession: CPX-4112
Also called: Type I collagen
Assembly: Heterotrimer

Forms the fibrils of tendon, ligaments and bones, also present in skin. In bones the fibrils are mineralized with calcium hydroxyapatite.

Properties: Triple-helices consisting of about 1000 amino acids per chain forming a coiled coil structure. Each polypeptide forms a left-handed helix in which every third residue, glycine, comes into the center of the superhelix. Propeptides (telopeptides) at both ends of the molecular precursor undergo highly complex fibrillogenesis.

Gene Ontology: extracellular matrix structural constituent (GO:0005201); collagen type I trimer (GO:0005584); collagen fibril organization (GO:0030199)

Components:
1. COL1A1 (UniProt A0A287A1S6), 2 copies
2. COL1A2 (UniProt F1SFA7), 1 copy

Evidence: biological system reconstruction evidence based on inference from background scientific knowledge used in manual assertion (ECO:0005547)
References: PMID 1916105, PMID 17876790, PMID 29853175